Organism: Mus musculus
Source: PhosphoSitePlus regulatory sites

Modified sites with a known effect (2):
- T159 phosphorylation: DGSEPTRtPGRTSST | domain PI3K_C2 | process: neural plasticity; endocytosis, inhibited | PMID 35318705
- K840 sumoylation: LEPDKTVkKVQDKFR | function: molecular association, regulation | process: cell differentiation, altered; autophagy, induced | note: dedifferentiation, pulmonary vascular remodeling and pulmonary arterial hypertension (PAH) | PMID 30703554

Protein: Pik3c3 (phosphatidylinositol 3-kinase catalytic subunit type 3)
Protein type: Autophagy; Carbohydrate Metabolism - inositol phosphate; EC 2.7.1.137; KINASE; Kinase, lipid; Kinase, protein; Motility/polarity/chemotaxis
UniProt: Q6PF93
